Transcription factor: PCBD1 (pterin-4 alpha-carbinolamine dehydratase 1)
Species: Homo sapiens
Database: TRRUST v2
Content: regulatory links found by sentence-based text mining and checked by hand

Repressed targets (1):
- FXYD2 (FXYD domain containing ion transport regulator 2): PMID 24204001
